Erythrocyte phagocytosis mediated by ICAM4 receptor ligand and integrin ITGAX:ITGB2 complex receptor (HUMAN)
Organism: Homo sapiens
Type: Gene Ontology causal activity model
Gene products: ICAM4, ITGAX, ITGB2

Activities in causal order:
1. receptor ligand activity, enabled by ICAM4 [direct assay: PMID 16985175]
   input: integrin alphaX-beta2 complex [PMID 16985175]
   occurs in: plasma membrane (part of erythrocyte) [GO_REF:0000024]
   part of: cell-cell adhesion mediated by integrin (part of leukocyte cell-cell adhesion (part of phagocytosis)) [PMID 16985175]
   directly positively regulates (+) step 2 (integrin alphaX-beta2 complex cell adhesion receptor activity) [direct assay: PMID 12526797, PMID 3340213]
2. cell adhesion receptor activity, enabled by integrin alphaX-beta2 complex (made of ITGAX, ITGB2) [direct assay: PMID 16985175]
   occurs in: plasma membrane (part of macrophage) [PMID 16985175]
   part of: cell-cell adhesion mediated by integrin (part of leukocyte cell-cell adhesion (part of phagocytosis)) [PMID 16985175]